EC 7.2.2.2: ABC-type Cd2+ transporter (BRENDA) (part 2 of 2)

Protein in Drosophila melanogaster: Hmt-1 (Q9VF20) [Sooksa-nguan 2009]
Natural substrates and products in Drosophila melanogaster: ATP + H2O + Cd2+/in -> ADP + phosphate + Cd2+/out (ABC transporter, DmHMT-1, confers tolerance to cadmium. DmHMT-1 and its yeast homolog, SpHMT-1, are not essential for vacuolar phytochelatin sequestration) [Sooksa-nguan 2009]
Substrates and products in Drosophila melanogaster: ATP + H2O + Cd2+/in -> ADP + phosphate + Cd2+/out [Sooksa-nguan 2009]
Cofactors in Drosophila melanogaster: ATP [Sooksa-nguan 2009]
Localisation in Drosophila melanogaster: vacuolar membrane [Sooksa-nguan 2009]
Variants in Drosophila melanogaster: heterologously expressed DmHMT-1 suppresses the Cd2+ hypersensitivity of Schizosaccharomyces pombe hmt-1 mutants and localizes to the vacuolar membrane but does not transport Cd-PCc, phenotype, overview [Sooksa-nguan 2009]
Subunits in Drosophila melanogaster: x * 97900 [Sooksa-nguan 2009]
Molecular weight in Drosophila melanogaster: 97900 Da (x * 97900) [Sooksa-nguan 2009]
Cloning in Drosophila melanogaster: expression in Schizosaccharomyces pombe [Sooksa-nguan 2009]
Names used in Drosophila melanogaster: heavy metal tolerance factor 1 [Sooksa-nguan 2009]; HMT-1 [Sooksa-nguan 2009]

Protein in Caenorhabditis elegans: hmt-1 (G5EFD4) [Schwartz 2010]
Function in Caenorhabditis elegans: malfunction (hmt-1 deletion alleles of Caenorhabditis elegans are hypersensitive to Cd) [Schwartz 2010]; physiological function (functional in vivo assays show that HMT-1 from Caenorhabditis elegans, functions distinctly from its Schizosaccharomyces pombe counterpart in that in addition to Cd it confers tolerance to arsenic and copper while acting independently of phytochelatin synthase) [Schwartz 2010]; physiological function (in addition to Cd, HMT-1 confers tolerance to arsenic and copper while acting independently of phytochelatin synthase pcs-1) [Schwartz 2010]
Source tissue in Caenorhabditis elegans: coelomocyte [Schwartz 2010]; coelomocyte (phytochelatin synthase pcs-1 and hmt-1 are co-expressed in coelomocytes. Coelomocytes are essential mainly for detoxification of heavy metals, but not of oxidative stress, a by-product of heavy metal toxicity) [Schwartz 2010]; intestine [Schwartz 2010]; neuron (head neurons) [Schwartz 2010]
Names used in Caenorhabditis elegans: half-molecule ATP-binding cassette (ABC) transporter [Schwartz 2010]; HMT-1 [Schwartz 2010]

Protein in Glycine max: cultivars Westag 97 and AC Hime [Wang 2018]
Natural substrates and products in Glycine max: ATP + H2O + Cd2+[side 1] -> ADP + phosphate + Cd2+[side 2] [Wang 2018]
Function in Glycine max: physiological function (the enzyme sequesters cadmium to the root endoplasmic reticulum to limit translocation to the stems in soybean) [Wang 2018]
Localisation in Glycine max: endoplasmic reticulum [Wang 2018]
Source tissue in Glycine max: root [Wang 2018]
Cloning in Glycine max: expressed in Oryza sativa mesophyll protoplasts [Wang 2018]
Names used in Glycine max: heavy metal-associated ATPase [Wang 2018]; HMA3 [Wang 2018]

Protein in Oryza sativa: HMA3 (Q8H384) [Kumagai 2014]
Function in Oryza sativa: evolution (enzyme OsHMA3 is a vacuolar cadmium transporter belonging to the P1B-ATPase family, it has a long (273aa) C-terminal region) [Kumagai 2014]; physiological function (enzyme OsHMA3 is a vacuolar cadmium transporter) [Kumagai 2014]
Variants in Oryza sativa: construction of the full-length or truncated versions of OsHMA3 cDNAs, designated as OsHMA3-C1004, OsHMA3-C889, OsHMA3-C836, and OsMA3-C788, and transgenic expression in enzyme-deficient Arabidopsis thaliana Col-0 line, phenotypes, overview. Root lengths of the C899 and C836 lines are not significantly different from those of the C1004 (full length of OsHMA3) line, whereas they are significantly longer than for Arabidopsis thaliana wild-type line Col-0. The truncated OsHMA3-C788 is located on the vacuolar membrane, thereby losing its Cd transport function [Kumagai 2014]
Cloning in Oryza sativa: transgenic expression of wild-type and mutant enzymes in Arabidopsis thaliana Col-0 ecotype, which is sensitive to Cd. EGFP-tagged mutant OsMA3-C788 is bombarded into onion epidermal cell, the green fluorescence of the OsHMA3-C788 fusion protein is observed as an outline of the cell shape and is also delineated the nucleus [Kumagai 2014]
Names used in Oryza sativa: OsHMA3 [Kumagai 2014]

Protein in Saccharomyces cerevisiae BY4741: gene YCF1 [Mielniczki-Pereira 2008]
Natural substrates and products in Saccharomyces cerevisiae BY4741: Pca1, a P1B-type ATPase, plays a critical role in cadmium resistance in Saccharomyces cerevisiae by extruding intracellular cadmium as a cadmium-specific efflux pump, regulation requires cysteine residues within the cytosolic domain. Mechanistic insights into the cadmium-dependent control of Pca1 expression, pathway for Pca1 turnover and the mechanism of cadmium sensing that leads to up-regulation of Pca1, overview. Pca1 degradation is dependent on the proteasome but not vacuolar proteases [Adle 2008]; ATP + H2O + Cd2+/in -> ADP + phosphate + Cd2+/out (Cd2+ is a toxic environmental contaminant for biological systems, which can form complexes with reduced glutathione, and thus alter the intracellular redox state. In Saccharomyces cerevisiae, bis(glutathionato)cadmium, Cd-[GS]2, complexes can be removed from the cytosol and transported into the vacuole by a glutathione-conjugated pump, Ycf1p, which plays a role in Cd2+ detoxi?cation during respiratory metabolism and is correlated with the glutathione homeostasis, overview) [Mielniczki-Pereira 2008]
Substrates and products in Saccharomyces cerevisiae BY4741: ATP + H2O + Cd2+/in -> ADP + phosphate + Cd2+/out (Pca1 is a cadmium transporter, the N-terminal metal-responding degradation signal encompassing amino acids 250-350 functions autonomously in a metal-responsive manner, overview) [Adle 2008]; ATP + H2O + Cd2+/in -> ADP + phosphate + Cd2+/out [Mielniczki-Pereira 2008]

Protein in Listeria monocytogenes: studied in [Bal 2003]
Inhibitors (-) in Listeria monocytogenes: N-ethylmaleimide (inhibition of phosphorylation, Cd2+ protects) [Bal 2003]
Variants in Listeria monocytogenes: deletion mutant lacking metal-binding domain, still acts as functional Cd2+-ATPase, probably interacts with metal transport site [Bal 2003]

Names used in unnamed organism: HMT1 protein [Ortiz 1992]

Protein in no activity in Arabidopsis thaliana ecotype Columbia: studied in [Kumagai 2014]

References:
[Ortiz 1992] Ortiz, D.F.; Kreppel, L.; Speiser, D.M.; Scheel, G.; McDonald, G.; Ow, D.W. Heavy metal tolerance in the fission yeast requires an ATP-binding cassette-type vacuolar membrane transporter (1992), EMBO J., 11, 3491-3499.
[Bal 2003] Bal, N.; Wu, C.C.; Catty, P.; Guillain, F.; Mintz, E. Cd2+ and the N-terminal metal-binding domain protect the putative membranous CPC motif of the Cd2+-ATPase of Listeria monocytogenes (2003), Biochem. J., 369, 681-685.
[Adle 2008] Adle, D.J.; Lee, J. Expressional control of a cadmium-transporting P1B-type ATPase by a metal sensing degradation signal (2008), J. Biol. Chem., 283, 31460-31468.
[Sooksa-nguan 2009] Sooksa-nguan, T.; Yakubov, B.; Kozlovskyy, V.I.; Barkume, C.M.; Howe, K.J.; Thannhauser, T.W.; Rutzke, M.A.; Hart, J.J.; Kochian, L.V.; Rea, P.A.; Vatamaniuk, O.K. Drosophila ABC transporter, DmHMT-1, confers tolerance to cadmium. DmHMT-1 and its yeast homolog, SpHMT-1, are not essential for vacuolar phytochelatin sequestration (2009), J. Biol. Chem., 284, 354-362.
[Mielniczki-Pereira 2008] Mielniczki-Pereira, A.A.; Schuch, A.Z.; Bonatto, D.; Cavalcante, C.F.; Vaitsman, D.S.; Riger, C.J.; Eleutherio, E.C.; Henriques, J.A. The role of the yeast ATP-binding cassette Ycf1p in glutathione and cadmium ion homeostasis during respiratory metabolism (2008), Toxicol. Lett., 180, 21-27.
[Schwartz 2010] Schwartz, M.S.; Benci, J.L.; Selote, D.S.; Sharma, A.K.; Chen, A.G.; Dang, H.; Fares, H.; Vatamaniuk, O.K. Detoxification of multiple heavy metals by a half-molecule ABC transporter, HMT-1, and coelomocytes of Caenorhabditis elegans (2010), PLoS ONE, 5, e9564.
[Kumagai 2014] Kumagai, S.; Suzuki, T.; Tezuka, K.; Satoh-Nagasawa, N.; Takahashi, H.; Sakurai, K.; Watanabe, A.; Fujimura, T.; Akagi, H. Functional analysis of the C-terminal region of the vacuolar cadmium-transporting rice OsHMA3 (2014), FEBS Lett., 588, 789-794.
[Wang 2018] Wang, Y.; Wang, C.; Liu, Y.; Yu, K.; Zhou, Y. GmHMA3 sequesters Cd to the root endoplasmic reticulum to limit translocation to the stems in soybean (2018), Plant Sci., 270, 23-29 .